8-amino-8-demethylriboflavin 5'-phosphate (cpd33166) in ModelSEED biochemistry

formula C16H18N5O9P, charge -2, mass 454.312; SMILES Cc1cc2nc3c(=O)[nH]c(=O)nc-3n(C[C@H](O)[C@H](O)[C@H](O)COP(=O)([O-])[O-])c2cc1N; InChIKey LFSZWRDSWJUUAL-LOWVWBTDSA-L

Synonyms: 1-(8-amino-7-methyl-2,4-dioxo-2H-benzo[g]pteridin-3-id-10(4H)-yl)-1-deoxy-5-O-phosphonato-D-ribitol

MetaCyc CPD-19836; ChEBI 139569

Formed in:
- H2O + L-Glutamate + 2 Acceptor + 8-carboxy-8-demethylriboflavin 5'-phosphate <=> CO2 + 2-Oxoglutarate + 2 Donor-H2 + 8-amino-8-demethylriboflavin 5'-phosphate (rxn46093)
- H2O + O2 + L-Glutamate + FMN + 3 Acceptor <=> CO2 + 2-Oxoglutarate + H+ + 3 Donor-H2 + 8-amino-8-demethylriboflavin 5'-phosphate (rxn46238, EC 2.6.1.114)
- H2O + O2 + L-Glutamate + FMN + 3 Sulfur-Acceptors <=> CO2 + 2-Oxoglutarate + 7 H+ + 3 Donor-H2 + 8-amino-8-demethylriboflavin 5'-phosphate (rxn53804)
- H2O + L-Glutamate + 2 Sulfur-Acceptors + 8-carboxy-8-demethylriboflavin 5'-phosphate <=> CO2 + 2-Oxoglutarate + 4 H+ + 2 Donor-H2 + 8-amino-8-demethylriboflavin 5'-phosphate (rxn54041)
Consumed in:
- H2O + 8-amino-8-demethylriboflavin 5'-phosphate => Phosphate + 8-amino-8-demethylriboflavin (rxn44399)